Complex: CACY homodimer
Species: Homo sapiens
Database: CORUM
Functions: calcium ion binding; zinc ion binding
Purification: cosedimentation
Reference: PMID 9578461

Subunits (1):
- S100A6 (S100 calcium binding protein A6): Protein S100-A6; 2 copies
